Anoxomer (USAN)
KEGG drug D02949

## Properties
Formula: (C10H14O2)u. (C10H10)v. (C10H14O)w. (C7H8O2)x. (C15H16O2)y. (C7H8O)z

## Efficacy
Pharmaceutic aid (antioxidant), Food additive

## Cross-references
CAS: 60837-57-2
PubChem: 17397106
